scoparone
Sus scrofa, Comparative Toxicogenomics Database, MeSH C018145

Scoparone results in increased expression of mRNA:
- CYP1A2, CYP2D6 (PMID 24176340)

Scoparone results in decreased expression of mRNA:
- SULT2A1 (PMID 24333270)
